Class: transporter

Members:
1. Organic cation transporter 1: SLC22A1 (solute carrier family 22 member 1)
2. Organic cation transporter 2: SLC22A2 (solute carrier family 22 member 2)
3. Organic cation transporter 3: SLC22A3 (solute carrier family 22 member 3)

Target family: Organic cation transporters (OCT)